AMOTL2 (Homo sapiens): relations recorded in Comparative Toxicogenomics Database
Gene-to-gene relations here were derived automatically, often by joining two papers through a shared chemical. They need not mean that one gene acts on the other.

AMOTL2 has its expression controlled by INS [PMID 28628672]; NOG [PMID 27188386].
AMOTL2 has its state changed by AQP7 [PMID 11972053, 32406909]; AQP9 [PMID 11972053, 19341753, 32406909]; AS3MT [PMID 28537708, 32406909]; CTSL [PMID 23968587, 32406909]; GSTO1 [PMID 16930657, 32406909]; PNP [PMID 12928150, 19248796, 32406909]; SLCO1B1 [PMID 16479312, 32406909].
AMOTL2 is affected by 17beta-estradiol [PMID 23019147]; 3-isobutyl-1-methyl-7H-xanthine [PMID 28628672]; CGP 52608 [PMID 28238834]; Copper [PMID 20971185]; Enterolactone [PMID 19167446]; FR900359 [PMID 37730182]; N(alpha)-methyl-L-tryptophan [PMID 31054353]; N-methyl-4-phenylpyridinium [PMID 24810058]; Rosiglitazone [PMID 20847119]; S-(1,2-dichlorovinyl)-L-cysteine [PMID 35811015]; Silver [PMID 26014281]; acrolein [PMID 32699268, 32845096]; acrylamide [PMID 28959563, 32763439]; aflatoxin B1 [PMID 27153756]; alpha-pinene [PMID 32699268]; aristolochic acid A [PMID 33212167]; arsenite(3-) [PMID 32406909]; benzo[a]pyrene [PMID 27901495, 30157460]; benzo[e]pyrene [PMID 30157460]; bexarotene [PMID 17178900]; bisphenol A [PMID 28628672]; bisphenol F [PMID 31601247]; cadmium atom [PMID 24284285, 35301059]; caffeine [PMID 35688186]; carbamazepine [PMID 25979313].
AMOTL2 is affected by cisplatin [PMID 27392435]; copper(II) sulfate [PMID 19549813]; coumarin [PMID 35688186]; coumestrol [PMID 19167446]; crocidolite asbestos [PMID 29523930]; cyclosporin A [PMID 25562108]; dexamethasone [PMID 28628672]; dorsomorphin [PMID 27188386]; fulvestrant [PMID 31601247]; hydrogen peroxide [PMID 20044591]; indometacin [PMID 28628672]; leflunomide [PMID 28988120]; lipopolysaccharide [PMID 35811015]; menadione [PMID 20044591]; methapyrilene [PMID 30157460]; methylmercury chloride [PMID 23179753, 28001369]; ochratoxin A [PMID 30763683]; ozone [PMID 32699268, 32845096]; paracetamol [PMID 21420995]; phenylmercury acetate [PMID 26272509, 27188386]; pioglitazone [PMID 20847119]; quercetin [PMID 21632981]; raloxifene hydrochloride [PMID 14699072]; silicon dioxide [PMID 25895662]; sodium arsenite [PMID 28595984].
AMOTL2 is affected by sunitinib [PMID 31533062]; tert-butyl hydroperoxide [PMID 20847119]; troglitazone [PMID 20847119]; valproic acid [PMID 25979313, 29154799]; volatile organic compound [PMID 32699268]; vorinostat [PMID 27188386].
AMOTL2 is in a complex with G3BP1; PPARG; RORA.